Kcnk7 (MGI:MGI:1341841)
Organism: Mus musculus
Type: Gene Ontology causal activity model

Annotated activities:
- Kcnk7 has potassium channel activity [PMID 10894943]
Other statements:
- Kcnk7 (located in plasma membrane) [PMID 10894943]